# Crot, carnitine O-octanoyltransferase (Rattus norvegicus)

Lipid-related gene in the LIPID MAPS Proteome Database (LMP012803). Gene ID 83842. UniProt P11466.

Alternate names: peroxisomal carnitine O-octanoyltransferase; COT;
Map Location: 4q12
EC Number: 2.3.1.137;
Summary: catalyzes the conversion of L-carnitine and octanoyl-CoA to L-octanoylcarnitine and CoA; plays a role in fatty acid transport [RGD, Feb 2006]
Catalytic Activity: Octanoyl-CoA + L-carnitine = CoA + L- octanoylcarnitine.
Function: Beta-oxidation of fatty acids. The highest activity concerns the C6 to C10 chain length substrate.
Pathway: Lipid metabolism; fatty acid beta-oxidation.
Similarity: Belongs to the carnitine/choline acetyltransferase family
Subcellular Location: Peroxisome .
Tissue Specificity: Liver.
KEGG pathways: Peroxisome
Reactome pathways: Beta-oxidation of pristanoyl-CoA; Metabolism; Metabolism of lipids and lipoproteins; Peroxisomal lipid metabolism
GO function: carnitine O-octanoyltransferase activity (IDA)
GO process: carnitine metabolic process (ISS); coenzyme A metabolic process (ISS); fatty acid beta-oxidation (IEA); fatty acid metabolic process (ISS); generation of precursor metabolites and energy (ISS); long-chain fatty acid transport (TAS); medium-chain fatty acid metabolic process (ISS); medium-chain fatty acid transport (TAS); response to drug (IDA); response to organonitrogen compound (IEP)
GO component: peroxisome (IDA)
Domains: Acyltransferase ChoActase/COT/CPT